One subsystem of iCN718, a genome-scale metabolic model of Acinetobacter baumannii AYE: 8 reactions.

Boundary reactions, cytosol, leaves the system: RNA c; Cav c; Phospholipid c; Lipids c; Lps c; Biomass: total; L-Methionine; protein.

Subsystem: Intracellular demand